Text mining of the figure suggests these Homo sapiens genes: TGFB1, SMAD2, SMAD3, SMAD4

Caption: Schematic diagram illustrating the mechanism by which asiaticoside inhibited MMT and ROS generation
Paper: Asiaticoside inhibits TGF-β1-induced mesothelial-mesenchymal transition and oxidative stress via the Nrf2/HO-1 signaling pathway in the human peritoneal mesothelial cell line HMrSV5. Junyi Zhao, et al. Cell Mol Biol Lett. 2020;25:33. PMC7257216, F8
Pathway figure: Schematic diagram illustrating the mechanism by which asiaticoside inhibited MMT and ROS generation
